N-hydroxy-L-dihomomethionine + reduced [NADPH--hemoprotein reductase] + O2 = N,N-dihydroxy-L-dihomomethionine + oxidized [NADPH--hemoprotein reductase] + H2O + H(+)
Rhea reaction RHEA:25702

Left side:
- N-hydroxy-L-dihomomethionine [N-hydroxy-L-dihomomethioninate]: CHEBI:134664; formula C7H14NO3S, charge -1; SMILES CSCCCC[C@H](NO)C(=O)[O-]
- reduced [NADPH--hemoprotein reductase]: GENERIC:11964; reactive part FMNH2 (CHEBI:57618)
- O2 [dioxygen]: CHEBI:15379; formula O2, charge 0; SMILES O=O
Right side:
- N,N-dihydroxy-L-dihomomethionine [N,N-dihydroxy-L-dihomomethioninate]: CHEBI:134665; formula C7H14NO4S, charge -1; SMILES CSCCCC[C@@H](C(=O)[O-])N(O)O
- oxidized [NADPH--hemoprotein reductase]: GENERIC:11965; reactive part FMN (CHEBI:58210)
- H2O [water]: CHEBI:15377; formula H2O, charge 0; SMILES O
- H(+) [hydron]: CHEBI:15378; formula H, charge 1; SMILES [H+]
Reaction SMILES (left to right): CSCCCC[C@H](NO)C(=O)[O-].CC1=C(C)C=C2C(=C1)NC1=C(NC(=O)NC1=O)N2C[C@H](O)[C@H](O)[C@H](O)COP(=O)([O-])[O-].O=O>>CSCCCC[C@@H](C(=O)[O-])N(O)O.CC1=C(C)C=C2C(=C1)/N=C1/C(=O)[N-]C(=O)N=C1N2C[C@H](O)[C@H](O)[C@H](O)COP(=O)([O-])[O-].[H]O[H].[H+]
Status: approved, chemically balanced.
Cross-references: MetaCyc RXN-13019
Comment: RHEA:25702 part-of RHEA:32719
Specific form of: an L-N-hydroxypolyhomomethionine + reduced [NADPH--hemoprotein reductase] + O2 = an L-N,N-dihydroxypolyhomomethionine + oxidized [NADPH--hemoprotein reductase] + H2O + H(+) (RHEA:51976)

Literature: PMID:12609033, PMID:11133994
